EC 2.1.1.125: histone-arginine N-methyltransferase (BRENDA)
Class: Transferases > Transferring one-carbon groups > Methyltransferases
deleted. Now covered by EC 2.1.1.319, type I protein arginine methyltransferase, EC 2.1.1.320, type II protein arginine methyltransferase, EC 2.1.1.321, type III protein arginine methyltransferase and EC 2.1.1.322, type IV protein arginine methyltransferase